iUTI89_1310: Lipopolysaccharide Biosynthesis / Recycling
Organism: Escherichia coli UTI89
56 reactions and 43 genes.

- ATP [cytosol] + Core oligosaccharide lipid A [cytosol] + H2O [cytosol] -> ADP [cytosol] + Core oligosaccharide lipid A [periplasm] + H+ [cytosol] + Phosphate [cytosol]. Core oligosaccharide lipid A transport via ABC system (periplasm), encoded by msbA [UTI89_C0985].
- Core oligosaccharide lipid A + Undecaprenyl diphosphate -> Core oligosaccharide lipid A diphosphate + Undecaprenyl phosphate in the periplasm. Lipid A core kinase (periplasm), encoded by UTI89_C2451.
- ATP [cytosol] + Core oligosaccharide lipid A diphosphate [periplasm] + H2O [cytosol] -> ADP [cytosol] + Core oligosaccharide lipid A diphosphate [extracellular space] + H+ [cytosol] + Phosphate [cytosol]. Core oligosaccharide lipid A diphosphate transport via ABC system (periplasm to extracellular), encoded by yhbN [UTI89_C3636] and yhbG [UTI89_C3637] and yrbK [UTI89_C3635] and yjgP [UTI89_C4868] and yjgQ [UTI89_C4869].
- Undecaprenyl phosphate [periplasm] -> Undecaprenyl phosphate [cytosol]. Undecaprenyl phosphate transport (cytoplasm to periplasm), no gene assigned.
- Undecaprenyl phosphate + Uridine 5''-diphospho-{beta}-4-deoxy-4-formamido-L-arabinose -> Undecaprenyl phosphate-4-amino-4-formyl-L-arabinose + UDP in the cytosol. Undecaprenyl phosphate-L-Ara4FN transferase, encoded by UTI89_C2536.
- H2O + Undecaprenyl phosphate-4-amino-4-formyl-L-arabinose -> Formate + Undecaprenyl phosphate-4-amino-4-deoxy-L-arabinose in the cytosol. Undecaprenyl phosphate-L-Ara4FN formylase, encoded by yfbH [UTI89_C2538].
- Undecaprenyl phosphate-4-amino-4-deoxy-L-arabinose [cytosol] -> Undecaprenyl phosphate-4-amino-4-deoxy-L-arabinose [periplasm]. Transport (cytoplasm to periplasm), encoded by UTI89_C2540 and yfbJ [UTI89_C2541].
- Core oligosaccharide lipid A + Undecaprenyl phosphate-4-amino-4-deoxy-L-arabinose -> 4-Amino-4-deoxy-L-arabinose modified core oligosaccharide lipid A + Undecaprenyl phosphate in the periplasm. 4-amino-4-deoxy-L-arabinotransferase (LPS lipid A modification, periplasmic face of membrane)), encoded by yfbI [UTI89_C2539].
- 4-Amino-4-deoxy-L-arabinose modified core oligosaccharide lipid A [periplasm] + ATP [cytosol] + H2O [cytosol] -> 4-Amino-4-deoxy-L-arabinose modified core oligosaccharide lipid A [extracellular space] + ADP [cytosol] + H+ [cytosol] + Phosphate [cytosol]. Arabinose modified core oligosaccharide lipid A transport via ABC system (periplasm to extracellular), encoded by yhbN [UTI89_C3636] and yhbG [UTI89_C3637] and yrbK [UTI89_C3635] and yjgP [UTI89_C4868] and yjgQ [UTI89_C4869].
- ATP [cytosol] + Core oligosaccharide lipid A [periplasm] + H2O [cytosol] -> ADP [cytosol] + Core oligosaccharide lipid A [extracellular space] + H+ [cytosol] + Phosphate [cytosol]. Core oligosaccharide lipid A transport via ABC system (periplasm to extracellular), encoded by yhbN [UTI89_C3636] and yhbG [UTI89_C3637] and yrbK [UTI89_C3635] and yjgP [UTI89_C4868] and yjgQ [UTI89_C4869].
- Core oligosaccharide lipid A + H+ + Hexadecanoate (n-C16:0) -> H2O + Hepta-acylated core oligosaccharide lipid A (E. coli) in the extracellular space. Core oligosaccharide lipid A:hexadecanoate transferase (n-C16:0) (extracellular membrane), encoded by crcA [UTI89_C0626].
- ATP [cytosol] + (enterobacterial common antigen)x4 core oligosaccharide lipid A [periplasm] + H2O [cytosol] -> ADP [cytosol] + (enterobacterial common antigen)x4 core oligosaccharide lipid A [extracellular space] + H+ [cytosol] + Phosphate [cytosol]. Enterobacterial common antigen (x4) core oligosaccharide lipid A transport via ABC system (periplasm to extracellular), encoded by yhbN [UTI89_C3636] and yhbG [UTI89_C3637] and yrbK [UTI89_C3635] and yjgP [UTI89_C4868] and yjgQ [UTI89_C4869].
- Undecaprenyl-diphospho N-acetylglucosamine-N-acetylmannosaminuronate-N-acetamido-4,6-dideoxy-D-galactose [cytosol] -> Undecaprenyl-diphospho N-acetylglucosamine-N-acetylmannosaminuronate-N-acetamido-4,6-dideoxy-D-galactose [periplasm]. Enterobacterial common antigen transferase (flippase, cytoplasm to periplasm), encoded by wzxE [UTI89_C4349].
- 2 Undecaprenyl-diphospho N-acetylglucosamine-N-acetylmannosaminuronate-N-acetamido-4,6-dideoxy-D-galactose -> (enterobacterial common antigen)x2 undecaprenyl-diphosphate + H+ + Undecaprenyl diphosphate in the periplasm. Enterobacterial common antigen polymerase (periplasm), encoded by wzyE [UTI89_C4351] and wzzE [UTI89_C4341].
- (enterobacterial common antigen)x2 undecaprenyl-diphosphate + Undecaprenyl-diphospho N-acetylglucosamine-N-acetylmannosaminuronate-N-acetamido-4,6-dideoxy-D-galactose -> (enterobacterial common antigen)x3 undecaprenyl-diphosphate + H+ + Undecaprenyl diphosphate in the periplasm. Enterobacterial common antigen polymerase (periplasm), encoded by wzyE [UTI89_C4351] and wzzE [UTI89_C4341].
- (enterobacterial common antigen)x3 undecaprenyl-diphosphate + Undecaprenyl-diphospho N-acetylglucosamine-N-acetylmannosaminuronate-N-acetamido-4,6-dideoxy-D-galactose -> (enterobacterial common antigen)x4 undecaprenyl-diphosphate + H+ + Undecaprenyl diphosphate in the periplasm. Enterobacterial common antigen polymerase (periplasm), encoded by wzyE [UTI89_C4351] and wzzE [UTI89_C4341].
- Inner core oligosaccharide lipid A (E coli) + UDPglucose -> Glucosyl-inner core oligosaccharide lipid A + H+ + UDP in the cytosol. Glucosyltransferase I (LPS core synthesis), encoded by rfaG [UTI89_C4174].
- ATP [cytosol] + H2O [cytosol] + KDO(2)-lipid IV(A) [periplasm] -> ADP [cytosol] + H+ [cytosol] + KDO(2)-lipid IV(A) [extracellular space] + Phosphate [cytosol]. KDO(2)-lipid IV A transport via ABC system (periplasm to extracellular), encoded by yhbN [UTI89_C3636] and yhbG [UTI89_C3637] and yrbK [UTI89_C3635] and yjgP [UTI89_C4868] and yjgQ [UTI89_C4869].
- D-Arabinose 5-phosphate + H2O + Phosphoenolpyruvate -> 3-Deoxy-D-manno-octulosonate 8-phosphate + Phosphate in the cytosol. 3-deoxy -D-manno-octulosonic -acid 8-phosphate synthase (EC 2.5.1.55), encoded by kdsA [UTI89_C1409].
- H2O + 3-Deoxy-D-manno-octulosonate 8-phosphate -> 3-Deoxy-D-manno-2-octulosonate + Phosphate in the cytosol. 3-deoxy-manno-octulosonate-8-phosphatase (EC 3.1.3.45), encoded by yrbI [UTI89_C3634].
- CTP + 3-Deoxy-D-manno-2-octulosonate -> CMP-3-deoxy-D-manno-octulosonate + Diphosphate in the cytosol. 3-deoxy-manno-octulosonate cytidylyltransferase (EC 2.7.7.38), encoded by kdsB [UTI89_C0989].
- CMP-3-deoxy-D-manno-octulosonate + 2,3,2'3'-Tetrakis(beta-hydroxymyristoyl)-D-glucosaminyl-1,6-beta-D-glucosamine 1,4'-bisphosphate -> CMP + H+ + KDO-lipid IV(A) in the cytosol. 3-deoxy-D-manno-octulosonic acid transferase (EC 2.4.99.12), encoded by kdtA [UTI89_C4176].
- CMP-3-deoxy-D-manno-octulosonate + KDO-lipid IV(A) -> CMP + H+ + KDO(2)-lipid IV(A) in the cytosol. 3-deoxy-D-manno-octulosonic acid transferase (EC 2.4.99.13), encoded by kdtA [UTI89_C4176].
- Dodecanoyl-ACP (n-C12:0ACP) + KDO(2)-lipid IV(A) -> Acyl carrier protein + KDO(2)-lipid IV(A) with laurate in the cytosol. Endotoxin Synthesis (lauroyl transferase) (EC 2.3.1.241), encoded by htrB [UTI89_C1178].
- (R)-3-Hydroxytetradecanoyl-[acyl-carrier protein] + UDP-N-acetyl-D-glucosamine <-> Acyl carrier protein + UDP-3-O-(3-hydroxytetradecanoyl)-N-acetylglucosamine in the cytosol. UDP-N-acetylglucosamine acyltransferase (EC 2.3.1.129), encoded by acpP [UTI89_C1220] and lpxA [UTI89_C0196].
- H2O + UDP-3-O-(3-hydroxytetradecanoyl)-N-acetylglucosamine -> Acetate + UDP-3-O-(3-hydroxytetradecanoyl)-D-glucosamine in the cytosol. UDP-3-O-acetylglucosamine deacetylase (EC 3.5.1.108), encoded by lpxC [UTI89_C0105].
- (R)-3-Hydroxytetradecanoyl-[acyl-carrier protein] + UDP-3-O-(3-hydroxytetradecanoyl)-D-glucosamine -> Acyl carrier protein + H+ + UDP-2,3-bis(3-hydroxytetradecanoyl)glucosamine in the cytosol. UDP-3-O-(3-hydroxymyristoyl)glucosamine acyltransferase (EC 2.3.1.191), encoded by lpxD [UTI89_C0194].
- 2,3-Bis(3-hydroxytetradecanoyl)-beta-D-glucosaminyl 1-phosphate + UDP-2,3-bis(3-hydroxytetradecanoyl)glucosamine -> H+ + Lipid A Disaccharide + UDP in the cytosol. Lipid A disaccaride synthase (EC 2.4.1.182), encoded by lpxB [UTI89_C0197].
- ATP + Lipid A Disaccharide -> ADP + H+ + 2,3,2'3'-Tetrakis(beta-hydroxymyristoyl)-D-glucosaminyl-1,6-beta-D-glucosamine 1,4'-bisphosphate in the cytosol. Tetraacyldisaccharide 4'kinase (EC 2.7.1.130), encoded by lpxK [UTI89_C0986].
- H2O + UDP-2,3-bis(3-hydroxytetradecanoyl)glucosamine -> 2 H+ + 2,3-Bis(3-hydroxytetradecanoyl)-beta-D-glucosaminyl 1-phosphate + UMP in the cytosol. UDP-sugar hydrolase (EC 3.6.1.54), encoded by ybbF [UTI89_C0553].
- KDO(2)-lipid IV(A) with laurate + Myristoyl-ACP (n-C14:0ACP) -> Acyl carrier protein + KDO(2)-lipid (A) in the cytosol. Endotoxin Synthesis (myristoyl transferase) (EC 2.3.1.243), encoded by msbB [UTI89_C2059].
- ADP-L-glycero-D-manno-heptose + KDO(2)-lipid (A) -> ADP + H+ + Heptosyl-kdo2-lipidA in the cytosol. Heptosyltransferase I (LPS core synthesis) (EC 2.4), encoded by rfaC [UTI89_C4166].
- ADP-L-glycero-D-manno-heptose + Heptosyl-kdo2-lipidA -> ADP + H+ + Heptosyl-heptosyl-kdo2-lipidA in the cytosol. Heptosyltransferase II (LPS core synthesis) (EC 2), encoded by rfaF [UTI89_C4165].
- ATP + Heptosyl-heptosyl-kdo2-lipidA -> ADP + H+ + Phospho-heptosyl-heptosyl-kdo2-lipidA in the cytosol. LPS heptose kinase I (LPS core synthesis), encoded by rfaP [UTI89_C4173].
- ADP-L-glycero-D-manno-heptose + Phospho-heptosyl-heptosyl-kdo2-lipidA -> ADP + H+ + Heptosyl-phospho-heptosyl-heptosyl-kdo2-lipidA in the cytosol. Heptosyltransferase III (LPS core synthesis), encoded by rfaQ [UTI89_C4175].
- ATP [cytosol] + H2O [cytosol] + KDO(2)-lipid (A) [cytosol] -> ADP [cytosol] + H+ [cytosol] + KDO(2)-lipid (A) [periplasm] + Phosphate [cytosol]. Lipid A transport via ABC system (periplasm), encoded by msbA [UTI89_C0985].
- ATP [cytosol] + H2O [cytosol] + KDO(2)-lipid (A) [periplasm] -> ADP [cytosol] + H+ [cytosol] + KDO(2)-lipid (A) [extracellular space] + Phosphate [cytosol]. Lipid A transport via ABC system (periplasm to extracellular), encoded by yhbN [UTI89_C3636] and yhbG [UTI89_C3637] and yrbK [UTI89_C3635] and yjgP [UTI89_C4868] and yjgQ [UTI89_C4869].
- H+ + Hexadecanoate (n-C16:0) + KDO(2)-lipid (A) -> H2O + Hepta-acylated KDO(2)-lipid (A) in the extracellular space. Lipid A:hexadecanoate transferase (n-C16:0) (extracellular membrane), encoded by crcA [UTI89_C0626].
- KDO(2)-lipid (A) + Phosphatidylethanolamine (dihexadec-9enoyl, n-C16:1) -> 1,2-Diacyl-sn-glycerol (dihexadec-9-enoyl, n-C16:1) + Phosphoethanolamine KDO(2)-lipid (A) in the periplasm. Phosphoethanolamine transferase (c-C16:1), encoded by yhjW [UTI89_C4086].
- ATP [cytosol] + Phosphoethanolamine KDO(2)-lipid (A) [periplasm] + H2O [cytosol] -> ADP [cytosol] + Phosphoethanolamine KDO(2)-lipid (A) [extracellular space] + H+ [cytosol] + Phosphate [cytosol]. Phosphoethanolamine lipid A transport via ABC system (periplasm to extracellular), encoded by yhbN [UTI89_C3636] and yhbG [UTI89_C3637] and yrbK [UTI89_C3635] and yjgP [UTI89_C4868] and yjgQ [UTI89_C4869].
- KDO(2)-lipid (A) + Phosphatidylethanolamine (dioctadec-11-enoyl, n-C18:1) -> 1,2-Diacyl-sn-glycerol (dioctadec-11-enoyl, n-C18:1) + Phosphoethanolamine KDO(2)-lipid (A) in the periplasm. Phosphoethanolamine transferase (c-C16:1), encoded by yhjW [UTI89_C4086].
- Cis-hexadec-9-enoyl-[acyl-carrier protein] (n-C16:1) + KDO(2)-lipid IV(A) -> Acyl carrier protein + KDO(2)-lipid IV(A) with palmitoleoyl in the cytosol. Endotoxin Synthesis (palmitoleoyl ACP), encoded by ddg [UTI89_C2710].
- KDO(2)-lipid IV(A) with palmitoleoyl + Myristoyl-ACP (n-C14:0ACP) -> Acyl carrier protein + Cold adapted KDO(2)-lipid (A) in the cytosol. Endotoxin Synthesis (myristoyl transferase), encoded by msbB [UTI89_C2059].
- ATP [cytosol] + H2O [cytosol] + Cold adapted KDO(2)-lipid (A) [cytosol] -> ADP [cytosol] + H+ [cytosol] + Cold adapted KDO(2)-lipid (A) [periplasm] + Phosphate [cytosol]. Lipid (cold) A transport via ABC system (periplasm), encoded by msbA [UTI89_C0985].
- ATP [cytosol] + H2O [cytosol] + Cold adapted KDO(2)-lipid (A) [periplasm] -> ADP [cytosol] + H+ [cytosol] + Cold adapted KDO(2)-lipid (A) [extracellular space] + Phosphate [cytosol]. Cold lipid A transport via ABC system (periplasm to extracellular), encoded by yhbN [UTI89_C3636] and yhbG [UTI89_C3637] and yrbK [UTI89_C3635] and yjgP [UTI89_C4868] and yjgQ [UTI89_C4869].
- ATP [cytosol] + H2O [cytosol] + (O16 antigen)x4 core oligosaccharide lipid A [periplasm] -> ADP [cytosol] + H+ [cytosol] + (O16 antigen)x4 core oligosaccharide lipid A [extracellular space] + Phosphate [cytosol]. O16 antigen (x4) core oligosaccharide lipid A transport via ABC system (periplasm to extracellular), encoded by yhbN [UTI89_C3636] and yhbG [UTI89_C3637] and yrbK [UTI89_C3635] and yjgP [UTI89_C4868] and yjgQ [UTI89_C4869].
- Acetyl-CoA + Rhamanosyl-N-acetylglucosamyl-undecaprenyl diphosphate -> O-acetyl-rhamanosyl-N-acetylglucosamyl-undecaprenyl diphosphate + CoA in the cytosol. Rhamanosyl-N-acetylglucosamyl-undecaprenyl diphosphate O-acetyltransferase (LPS O16 antigen biosynthesis), encoded by wbbJ.
- Galactofuranosyl-glucosyl-O-acetyl-rhamanosyl-N-acetylglucosamyl-undecaprenyl diphosphate + UDPglucose -> H+ + O16 antigen undecaprenyl diphosphate + UDP in the cytosol. Glucosyltransferase II (LPS O16 antigen biosynthesis), no gene assigned.
- Sedoheptulose 7-phosphate -> D-Glycero-D-manno-heptose 7-phosphate in the cytosol. Sedoheptulose 7-phosphate isomerase (EC 5.3.1.28), encoded by lpcA [UTI89_C0262].
- ATP + D-Glycero-D-manno-heptose 7-phosphate -> ADP + D-Glycero-D-manno-heptose 1,7-bisphosphate + H+ in the cytosol. D-glycero-D-manno-heptose 7-phosphate kinase, encoded by UTI89_C3488.
- D-Glycero-D-manno-heptose 1,7-bisphosphate + H2O -> D-Glycero-D-manno-heptose 1-phosphate + Phosphate in the cytosol. D-glycero-D-manno-heptose 1,7-bisphosphate phosphatase, encoded by yaeD [UTI89_C0216].
- ATP + D-Glycero-D-manno-heptose 1-phosphate + H+ -> ADP-D-glycero-D-manno-heptose + Diphosphate in the cytosol. D-glycero-D-manno-hepose 1-phosphate adenyltransferase (EC 2.7.7.70), encoded by UTI89_C3488.
- ADP-D-glycero-D-manno-heptose -> ADP-L-glycero-D-manno-heptose in the cytosol. ADP-D-glycero-D-manno-heptose epimerase (EC 5.1.3.20), encoded by rfaD [UTI89_C4164].
- NAD+ + UDP-D-glucuronate -> CO2 + NADH + UDP-4-keto-pyranose in the cytosol. UDP-glucuronate C-4'' decarboxylase (EC 1.1.1.305), encoded by yfbG [UTI89_C2537].
- L-Glutamate + UDP-4-keto-pyranose <-> 2-Oxoglutarate + Uridine 5''-diphospho-{beta}-4-deoxy-4-amino-L-arabinose in the cytosol. UDP-4''-ketopentose:UDP-4-amino-4-deoxy-L-arabinose aminotransferase (EC 2.6.1.87), encoded by yfbE [UTI89_C2535].
- 10-Formyltetrahydrofolate + Uridine 5''-diphospho-{beta}-4-deoxy-4-amino-L-arabinose -> H+ + 5,6,7,8-Tetrahydrofolate + Uridine 5''-diphospho-{beta}-4-deoxy-4-formamido-L-arabinose in the cytosol. UDP-L-Ara4N formyltransferase (EC 2.1.2.13), encoded by yfbG [UTI89_C2537].

Genes: yhbN, yhbG, yrbK, yjgP, yjgQ, rfaD, UTI89_C2451, msbA, wzyE, wzzE, wzxE, htrB, msbB, ddg, UTI89_C3488, rfaG, yaeD, rfaP, rfaC, rfaF, rfaQ, kdsB, yrbI, kdsA, crcA, yfbI, lpxB, wbbJ, yhjW, kdtA, lpxK, lpcA, yfbG, yfbE, lpxC, UTI89_C2540, yfbJ, yfbH, UTI89_C2536, lpxD, acpP, lpxA, ybbF